MYD88 (myeloid differentiation primary response gene (88))
Signalling relations curated in SPIKE. Organism: Homo sapiens.

Member of: IL-1R1/MYD88/Traf6 (complex); MyD88 complexed with the activated TLR4 receptor i (complex)
Upstream: TIRAP activates (+) MYD88 by physical interaction [Kawai 2006, PMID 16410796]
Upstream: MIR155 inhibits (-) MYD88. Luciferase activity assay [Tang 2010, PMID 20219467]
Upstream: TLR5 activates (+) MYD88 by physical interaction [Kawai 2006, PMID 16410796]
Upstream: ILIR1/IL1RAP activates (+) MYD88 by physical interaction [Bartfai 2003, PMID 12799462]
Upstream: TICAM2 activates (+) MYD88 by physical interaction [Fan 2010, PMID 20072711]
Upstream: TLR10 activates (+) MYD88 by physical interaction [Hasan 2005, PMID 15728506]
Upstream: TLR8 activates (+) MYD88 by physical interaction [Li 2010, PMID 19775907]
Upstream: TLR9 activates (+) MYD88. Extracted automatically from Kegg XML filespath:hsa04620 [Kawai 2006, PMID 16410796]
Upstream: TLR7 activates (+) MYD88. Extracted automatically from Kegg XML filespath:hsa04620 [Kawai 2006, PMID 16410796]
Downstream: MYD88 activates (+) IRAK4 by physical interaction [Kawai 2006, PMID 16410796]
Downstream: MYD88 activates (+) IRAKs by physical interaction, acting on IRAK1 [Li 2010, PMID 19775907]
Interacts with: IL1RAP [PMID 9374458]; TLR5 (IP) [PMID 17583698]; TLR4 (IP) [PMID 17126326]; TLR2 (Y2H) [PMID 17126326, 17145710]; TIRAP (IP) [PMID 16189514, 17583698]; FADD (IP) [PMID 16189514]; IL33R (Y2H) [PMID 17145710]; IRAK1 (Y2H) [PMID 10383454, 16024789, 17145710]; IRAK3 (Y2H) [PMID 10383454, 17145710]; IRAK4 (IP) [PMID 11960013, 16189514]; SPOP (IP) [PMID 16189514]; BTK (CHIP) [PMID 12724322]; IRAK2 (Y2H) [PMID 9374458, 10383454, 17145710]